Phytic acid biosynthesis

Organism: Oryza sativa
Source: Plant Reactome R-OSA-9640027; GO: myo-inositol hexakisphosphate biosynthetic process (GO:0010264)

Part of: Secondary metabolism
Contains the pathways:
- Phytic acid biosynthesis (lipid-independent)

Members (sub-pathways included) (11): IPK2, ITPK1, ITPK2, ITPK3, ITPK4, ITPK5, ITPK6, LPA1, Os03g0587000, Os07g0507300, RINO1